# Cyp51, cytochrome P450, family 51 (Mus musculus)

Lipid-related gene in the LIPID MAPS Proteome Database (LMP004105). Gene ID 13121. UniProt Q8K0C4.

Synonyms: AI426508; CYPLI; Cyp51a1; Ldm; P450-14DM; P450LI
Alternate names: lanosterol 14-alpha demethylase; cytochrome P450LI; cytochrome P450, 51; cytochrome P45014DM; cytochrome P450 51A1; cytochrome P450-14DM; sterol 14-alpha demethylase; lanosterol 14-alpha-demethylase
Map Location: 5 A2 5 2.3 cM
EC Number: 1.14.13.70
Catalytic Activity: A 14-alpha-methylsteroid + 3 O(2) + 3 NADPH = a Delta(14)-steroid + formate + 3 NADP(+) + 4 H(2)O.
Cofactor: Name=heme; Xref=ChEBI:CHEBI:30413; Evidence={ECO:0000250};
Function: Catalyzes C14-demethylation of lanosterol; it transforms lanosterol into 4,4'-dimethyl cholesta-8,14,24-triene-3-beta-ol. {ECO:0000250}.
Pathway: Steroid biosynthesis; zymosterol biosynthesis; zymosterol from lanosterol: step 1/6.
Similarity: Belongs to the cytochrome P450 family. {ECO:0000305}.
Subcellular Location: Endoplasmic reticulum membrane {ECO:0000305}. Microsome membrane {ECO:0000305}.
KEGG pathways: Steroid biosynthesis
GO function: heme binding (ISS); iron ion binding (IEA); sterol 14-demethylase activity (ISS)
GO process: cholesterol biosynthetic process (TAS); cholesterol biosynthetic process via 24,25-dihydrolanosterol (IEA); demethylation (ISS); steroid biosynthetic process (ISS)
GO component: endoplasmic reticulum (IEA); integral component of membrane (IEA)
Domains: Cytochrome P450; Cytochrome P450, E-class, group IV; Cytochrome P450, conserved site